Characterization of the MDSC Proteome Associated with Metastatic Murine Mammary Tumors Using Label-Free Mass Spectrometry and Shotgun Proteomics
Characterization of the MDSC Proteome Associated with Metastatic Murine Mammary Tumors Using Label-Free Mass Spectrometry and Shotgun Proteomics. Angela M. Boutté, et al. PLoS One. 2011;6(8):e22446. PMC3154190, F5

Candidate proteins were uploaded into the Pathway Studio program after manually filtering for protein groups with 25–300 total spectra as described. Proteins in each group were analyzed for direct interactions and localization as determined by Pathway Studio. Binding partners (solid purple line), activating proteins (grey-blue line and arrowhead), inhibitory proteins (grey line and bar) are shown. Proposed interactions are indicated by dashed lines (-·-·-) and evidence-based interactions are indicated with solid lines (—). The plasma membrane and the organelles are illustrated to indicate protein localization. (A) Differentially abundant proteins in 67NR and in 4T1-MDSCs. Proteins increased (purple to red) or decreased (blue to purple) in 4T1-MDSCs compared to 67NR-MDSCs. (B) Proteins exclusively detected in 4T1-MDSCs.

Possible Homo sapiens genes, matched automatically to the figure's text: THBS1, CTSB, ACTB, CSTA, LYZ, LCN2, PTK2B, ANXA5, RHOB, DNMT1, GP1BA, GP5, PPBP, PF4, VWF, DAB2, CD2AP, ALOX15, APOE, CAPN2, RASA1, ANPEP, ARG1, TGM2, CREB1, HIP1, VAMP2, NOLC1, CUX1, HLA-B, HLA-C, CLTA
